Osbp, oxysterol binding protein (Rattus norvegicus)

Lipid-related gene in the LIPID MAPS Proteome Database (LMP013526). Gene ID 365410. UniProt D4A9D8.

Alternate names: oxysterol-binding protein 1;
Map Location: 1q43
Similarity: Belongs to the OSBP family
Reactome pathways: Metabolism; Metabolism of lipids and lipoproteins; Sphingolipid de novo biosynthesis; Sphingolipid metabolism
GO process: lipid transport (IEA)
GO component: cell junction (IEA); Golgi apparatus (IEA); nucleolus (IEA)
Domains: Oxysterol-binding protein; Oxysterol-binding protein, conserved site; Pleckstrin homology domain; Pleckstrin homology-like domain